Defa1 (MGI:MGI:94880)
Organism: Mus musculus
Type: Gene Ontology causal activity model

Annotated activities:
- Defa1 acts causally upstream of or within cellular response to lipopolysaccharide [genetic interaction: PMID 11248802]
- Defa1 acts causally upstream of or within defense response to Gram-positive bacterium [genetic interaction: PMID 11248802]
- Defa1 acts causally upstream of or within response to xenobiotic stimulus [direct assay: PMID 11248802]
- Defa1 acts causally upstream of or within defense response to bacterium [direct assay: PMID 7927786]
- Defa1 acts causally upstream of or within defense response to Gram-negative bacterium [genetic interaction: PMID 17273556]
Other statements:
- Defa1 (located in extracellular region) [direct assay: PMID 11248802]